Transport systems of one family in the Transporter Classification Database (β-Barrel Porins).

Cap15, chains A and B, of 131 aas, have been solved and revealed a compact 8 stranded β-barrel. It allows the bacteria to disrupt the inner membrane to protect itself from the virus (see family description) (Duncan-Lowey et al. 2021). It resembles the short soluble region of about 160 aas between TMSs 2 and 3 in the K+ channel with a Uniprot ID of F7Q1W9 and a TC# of 1.A.1.2.39.
Example: Cap15 of Haloplasma contractile
Protein: 7N35_A - A Chain A, Cap15 - Yersinia aleksiciae

pancortin-3 of 198 aas and 2 or 3 N-terminal TMSs.
Example: Pancortin-3 of E. coli
Protein: HAW5596712.1 - TPA: pancortin-3 - Escherichia coli - 2 TMS

Uncharacterized protein of 183 aas and 3 TMSs, 2 at the N-terminus of the protein and one in the middle of the protein.
Example: UP of Acholeplasmatales bacterium (gut metagenome)
Protein: MBR6071392.1 - hypothetical protein IKP77_01000 - Acholeplasmatales bacterium - 3 TMS

Uncharacterized protein of 196 aas with two N-terminal TMSs.
Example: UP of Sunxiuqinia elliptica
Protein: WP_133465347 - WP_133465347.1 hypothetical protein - Sunxiuqinia elliptica - 2 TMS

Uncharacterized protein of 225 aas and 2 N-terminal TMSs.
Example: UP of Blastomonas natatoria
Protein: PXW68332.1 - hypothetical protein C7451_11855 - Blastomonas natatoria - 2 TMS

Uncharacterized protein of 205 aas and 2 N-terminal TMSs.
Example: UP of Methylobacterium sp. WL116
Protein: WP_210247486.1 - hypothetical protein - Methylobacterium sp. WL116 - 3 TMS

Uncharacterized protein of 231 aas with two N-terminal TMSs.
Example: UP of Thalassospira xiamenensis
Protein: WP_097051978.1 - hypothetical protein - Thalassospira xiamenensis - 3 TMS

Uncharacterized protein of 228 aas and 2 or 3 TMSs.
Example: UP of Zoogloea oleivorans
Protein: WP_148578112.1 - hypothetical protein - Zoogloea oleivorans - 3 TMS

Uncharacterized protein of 250 aas and 2 or 3 TMSs.
Example: UP of Tautonia marina
Protein: WP_152053851.1 - hypothetical protein - Tautonia marina - 2 TMS

Uncharacterized protein of 255 aas and 3 N-terminal TMSs.
Example: UP of Kordia antarctica
Protein: WP_160129378.1 - hypothetical protein - Kordia antarctica - 3 TMS

Name of this entry: The Cyclic oligonucleotide-based Antiphage Signaling System (CBASS) Family (TC 1.B.97).